AI (cpd23145) in ModelSEED biochemistry

formula C49H82O11P, charge -1, mass 878.0; SMILES CC(C)=CCC/C(C)=C/CC/C(C)=C/CC/C(C)=C/COC[C@@H](COP(=O)([O-])O[C@@H]1[C@H](O)[C@H](O)[C@@H](O)[C@H](O)[C@H]1O)OC/C=C(\C)CC/C=C(\C)CC/C=C(\C)CCC=C(C)C; InChIKey NENJIGZIVSXAMB-IAPFVRBOSA-M

Synonyms: 2,3-bis-O-geranylgeranyl-sn-glycero-1-phospho-1'-myo-inositol; archaetidylinositol; unsaturated archaetidylinositol

MetaCyc CPD-11918

Formed in:
- H2O [inside] + ATP [inside] + AI [inside] => ADP [inside] + Phosphate [inside] + H+ [inside] + AI [outside] (rxn18195, EC 3.6.3.1)
- H2O + AIP => Phosphate + AI (rxn21232)